# 4-(6-hydroxypyridin-3-yl)-4-oxobutanoate,NADH:oxygen oxidoreductase (3-hydroxylating, succinate semialdehyde releasing)
KEGG reaction R09472

[Equation]
6-Hydroxy-3-succinoylpyridine + 2 NADH + 2 H+ + Oxygen <=> 2,5-Dihydroxypyridine + Succinate semialdehyde + 2 NAD+ + H2O

[Compounds]
* H2O (C00001, H2O)
* NAD+ (C00003, C21H28N7O14P2)
* NADH (C00004, C21H29N7O14P2)
* Oxygen (C00007, O2)
* H+ (C00080, H)
* Succinate semialdehyde (C00232, C4H6O3)
* 2,5-Dihydroxypyridine (C01059, C5H5NO2)
* 6-Hydroxy-3-succinoylpyridine (C19631, C9H9NO4)

[Substrate-product pairs]
* NAD+ / NADH (RC00001)
* 2,5-Dihydroxypyridine / 6-Hydroxy-3-succinoylpyridine (RC03005)
* Succinate semialdehyde / 6-Hydroxy-3-succinoylpyridine (RC03006)

[Pathways]
* Nicotinate and nicotinamide metabolism (map00760)
* Metabolic pathways (map01100)
* Microbial metabolism in diverse environments (map01120)

[Modules]
* Nicotine degradation, pyrrolidine pathway, nicotine => succinate semialdehyde (M00811)

[Enzymes]
* 6-hydroxy-3-succinoylpyridine 3-monooxygenase (EC 1.14.13.163)

[Orthologs]
* 6-hydroxy-3-succinoylpyridine 3-monooxygenase (hspA, K15359)
* 6-hydroxy-3-succinoylpyridine 3-monooxygenase (hspB, K18276)

[Cross-references]
* RHEA: 33930
